Pathway figure: Eighteen Insulin-like Growth Factor (IGF) pathway genes, circulating levels of IGF-1 and its binding protein (IGFBP-3), and risk of prostate and breast cancer
Paper: Eighteen Insulin-like Growth Factor (IGF) pathway genes, circulating levels of IGF-1 and its binding protein (IGFBP-3), and risk of prostate and breast cancer. Fangyi Gu, et al. Cancer Epidemiol Biomarkers Prev. ;19(11):2877-2887. PMC2989404, F1
Possible Homo sapiens genes, matched automatically to the figure's text: GHRH, SST, GHRHR, GHR, INS, IGF2R

Caption: Overview of insulin-like growth factor pathway upstream of IGF1R The hypothalamus regulates the release of growth hormone (GH) by either stimulating the pituitary gland with growth hormone-releasing hormone (GHRH) or inhibiting it with somatostatin (SST). Circulating IGFs are mainly produced by the liver after stimulation by GH. The insulin-like growth factor 1 receptor (IGF1-R) binds either insulin-like growth factor 1 (IGF1) or insulin-like growth factor 2 (IGF2). Most of circulating IGF1 is bound in a ternary complex with insulin-like growth factor binding protein 3 (IGFBP3) and the acid-labile subunit (ALS). In the ternary complex, IGF1 cannot cross the endothelial cell barrier; its half-life in circulation is prolonged and its ability to activate IGFR1 is reduced. The binding of IGFs to IGF1R stimulates the receptor’s tyrosine kinase activity, which activates downstream signaling pathways, including the PI3K-AKT-TOR and RAF-MAPK systems. These downstream networks stimulate angiogenesis and cell proliferation and survival, and inhibit apoptosis. The insulin-like growth factor 2 receptor (IGF2R) binds only IGF-2 and does not activate intracellular signaling pathways. The insulin receptor (IR) can bind either insulin (INS) or IGF-I. Other abbreviations: GHRHR, growth hormone releasing hormone receptor; SSTR, somatostatin receptor; GHR, growth hormone receptor; POU1F1, pituitary-specific positive transcription factor 1. Text color scheme: The signifies genes analyzed.
